EC 1.3.1.106: cobalt-precorrin-6A reductase

Reaction catalysed:
- Co-precorrin-6B + NAD(+) = Co-precorrin-6A + NADH + H(+)
Comments:
- The enzyme, which participates in the anaerobic (early cobalt insertion) pathway of adenosylcobalamin biosynthesis, catalyzes the reduction of the double bond between C-18 and C-19 of cobalt-precorrin-6A.
- The enzyme from the bacterium Bacillus megaterium has no activity with NADPH.
- See EC 1.3.1.54 for the corresponding enzyme that participates in the aerobic cobalamin biosynthesis pathway.
Class: Oxidoreductases (EC 1.-.-.-) > Acting on the CH-CH group of donors (EC 1.3.-.-) > With NAD(+) or NADP(+) as acceptor (EC 1.3.1.-)
Rhea reactions: Co-precorrin-6B + NAD(+) = Co-precorrin-6A + NADH + H(+) (RHEA:15625)
Pathways recorded on its proteins:
- Cofactor biosynthesis; adenosylcobalamin biosynthesis; cob(II)yrinate a,c-diamide from sirohydrochlorin (anaerobic route) (6)

Swiss-Prot proteins (6 in 6 organisms):
- Methanocaldococcus jannaschii (strain ATCC 43067 / DSM 2661 / JAL-1 / JCM 10045 / NBRC 100440) (Methanococcus jannaschii): cbiJ (Q57972)
- Methanococcus maripaludis (Methanococcus deltae): cbiJ (Q977V1)
- Methanothermobacter thermautotrophicus (strain ATCC 29096 / DSM 1053 / JCM 10044 / NBRC 100330 / Delta H) (Methanobacterium thermoautotrophicum): cbiJ (O27083)
- Priestia megaterium (Bacillus megaterium): cbiJ (O87691)
- Salmonella typhimurium (strain LT2 / SGSC1412 / ATCC 700720): cbiJ (Q05591)
- Synechocystis sp. (strain ATCC 27184 / PCC 6803 / Kazusa): cbiJ (P72711)
